Molecular mechanisms underlying radioiodine sensitivity in anaplastic thyroid carcinoma (APC)
Targeting the Purinergic Axis with Phenolic Compounds to Disrupt the Oxidative-Inflammatory Cycle in Thyroid Cancer. Júlia Leão Batista Simões, et al. Int J Mol Sci. 2025 Sep;26(17). PMC12429636, F4

Molecular mechanisms underlying radioiodine sensitivity in anaplastic thyroid carcinoma (APC). The left panel illustrates the interaction of key signaling pathways within a tumor cell. The sodium-iodide symporter (NIS), responsible for iodide uptake, is shown in the cell membrane, transporting iodide (I-) along with sodium (Na+). The binding of thyroid-stimulating hormone (TSH) to its receptor (TSH-R) activates G proteins, which can influence downstream pathways. Oncogenic pathways, like those driven by the B-Raf proto-oncogene V600E (BRAF V600E) mutation, suppress the expression of the NIS, preventing iodine uptake. Thus, the resveratrol molecule blocks the activity of oncogenic pathways and directly acts on the NIS receptor gene expression. The right panel shows the clinical implication: an anaplastic carcinoma (above) can be resensitized to radioiodine therapy (below) through modulation of these molecular pathways, leading to a “resensitized tumor cell” capable of accumulating radioiodine and being sensitive to the therapy. This “redifferentiation” re-enables iodine uptake, potentially resensitizing the aggressive tumor to treatment with radioactive iodine (RAI). Created with BioRender.com (accessed on 1 August 2025)
